RTP Type S
Class: catalytic receptor
Family: Receptor tyrosine phosphatase (RTP) family
Genes: human PTPRS; mouse Ptprs; rat Ptprs

Ligands:
1. 7-BIA (inhibitor, inhibition; pIC50 4.4; human; PMID 9276730)
2. compound 7b [Haftchenary et al., 2013] (inhibitor, inhibition; pIC50 5.4; human)

Rank order of potency: chondroitin sulphate proteoglycan 3, netrin-G3 ligand (None)